SRC (v-src sarcoma (Schmidt-Ruppin A-2) viral oncogene homolog (avian))
Signalling relations curated in SPIKE. Organism: Homo sapiens.

Member of: Src kinases (family); GP VI: Fc Epsilon R1 gamma: Collagen IV: SRC (complex)
Upstream: SRC activates (+) SRC by phosphorylation [Chaturvedi 1998, PMID 9582023]
Upstream: HSP90AA1 activates (+) SRC by physical interaction [Lanneau 2008, PMID 18266962]
Upstream: IR activates (+) SRC [Kim 2008, PMID 19074832]
Upstream: HNRNPK activates (+) SRC by transcription regulation [Ritchie 2003, PMID 12595559]
Upstream: PRKC activates (+) SRC [Levi 1998, PMID 9626657]
Downstream: SRC inhibits (-) DAPK1 by phosphorylation [Wang 2007, PMID 17803936]
Downstream: SRC activates (+) EGFR by phosphorylation [Biscardi 1999, PMID 10075741] [Giannoni 2009, PMID 19377510] [Dittmann 2008, PMID 18789131]
Downstream: SRC activates (+) KIT by phosphorylation [Lennartsson 2003, PMID 12878163]
Downstream: SRC activates (+) IKBKB by phosphorylation [Huang 2003, PMID 12707358]
Downstream: SRC inhibits (-) NFKBIA by phosphorylation [Abu-Amer 1998, PMID 9792645]
Downstream: SRC activates (+) PTK2. Extracted automatically from Kegg XML filespath:hsa04510
Downstream: SRC activates (+) CHUK by phosphorylation [Huang 2003, PMID 12707358]
Downstream: SRC inhibits (-) CTNNB1. Extracted automatically from Kegg XML filespath:hsa04520
Downstream: SRC activates (+) PLSCR1 by phosphorylation [Nanjundan 2003, PMID 12871937]
Downstream: SRC regulates (effect not stated) BCAR1 by phosphorylation [Dail 2004, PMID 15272013]
Downstream: SRC activates (+) SH2D3C by phosphorylation [Dail 2004, PMID 15272013]
Downstream: SRC activates (+) STAT3 by phosphorylation [Chaturvedi 1998, PMID 9582023] [Pilati 2011, PMID 21690253]
Downstream: SRC activates (+) SRC by phosphorylation [Chaturvedi 1998, PMID 9582023]
Downstream: SRC activates (+) HNRNPK by phosphorylation [Ostareck-Lederer 2002, PMID 12052863]
Downstream: SRC activates (+) PIK3CA [Kraus 2003, PMID 12750372]
Downstream: SRC activates (+) SORBS1 by phosphorylation. Mice [ 0, PMID 19891780] [Colicelli 2010, PMID 20841568]
Downstream: SRC activates (+) AR by phosphorylation [Guo 2006, PMID 17045208]
Downstream: SRC activates (+) CAV1 by phosphorylation [Dittmann 2008, PMID 18789131]
Downstream: SRC activates (+) ABL2 by phosphorylation [Tanis 2003, PMID 12748290] [Colicelli 2010, PMID 20841568]
Downstream: SRC activates (+) ABL1 by phosphorylation [Tanis 2003, PMID 12748290] [Colicelli 2010, PMID 20841568]
Downstream: SRC activates (+) CDC42 [Levi 1998, PMID 9626657]
Downstream: SRC activates (+) HRAS [Levi 1998, PMID 9626657]
Interacts with: EGFR (IP) [PMID 10075741, 16713569]; MATK (IP) [PMID 16189514]; PRKCZ (IP) [PMID 16189514]; RACK1 (IP) [PMID 16189514]; ADGRE5 [PMID 17474147]; EPS8 (IP) [PMID 16189514]; ABL2 [PMID 17474147]; FASLG (IP) [PMID 16713569]; DNM2 [PMID 15834155]; RALGAPB [PMID 17474147]; MKI67 [PMID 17474147]; CAV1 [PMID 8621645]; SHANK3 [PMID 17474147]; CAST [PMID 17474147]; RAPGEF1 [PMID 17474147]; EIF3D [PMID 17474147]; BICRA [PMID 17474147]; PRKCD (IP) [PMID 15851033]; PTPN23 [PMID 18662999]; SHROOM2 [PMID 17474147]; ARR3 (IP) [PMID 16189514]; FLNA (Y2H) [PMID 20936779]; RRAS [PMID 17474147]; DOK1 [PMID 11071635]; ABL1 (IP) [PMID 17318191]
Interacts with: PAK2 [PMID 16374509]; ADAM15 (IP) [PMID 11741929, 16189514]; GJA1 (IP) [PMID 16189514]; SHANK2 [PMID 17474147]; FLACC1 [PMID 17474147]; RIN3 [PMID 17474147]; LIG3 [PMID 17474147]; CD46 (IP) [PMID 16189514]; ID4 [PMID 17474147]; DLGAP4 [PMID 17474147]; CUL9 [PMID 17474147]; OGN [PMID 17474147]; PIK3R1 (IP) [PMID 16713569, 19903481]; CYP4F2 [PMID 17474147]; PXN (IP) [PMID 16713569]; ASAP1 [PMID 17474147]; ZP2 [PMID 17474147]; PHACTR2 [PMID 17474147]; WAS (IP) [PMID 16713569]; LNX1 [PMID 17936276]; YWHAB (IP) [PMID 16189514]; YWHAE (IP) [PMID 16189514]; YWHAG (IP) [PMID 16189514]; PTK2B (IP) [PMID 14963038, 16713569]; KIT [PMID 10523831]
Interacts with: HCN2 [PMID 17474147]; DOCK3 [PMID 17474147]; RPP38 [PMID 17474147]; DAG1 [PMID 17474147]; MAP4K1 [PMID 17474147]; PDCD6IP (IP) [PMID 15557335]; UBC (IP) [PMID 17936276]; ACTA1 [PMID 16291744]; IKBKG (Y2H) [PMID 17145710]; AIRE [PMID 17474147]; AKAP6 [PMID 17474147]; CDKN1B (Y2H) [PMID 17145710]; CKAP5 [PMID 17474147]; SOS1 [PMID 17474147]; EXTL3 [PMID 17474147]; DLX4 [PMID 17474147]; ASB16 [PMID 17474147]; AKAP2 [PMID 17474147]; DLGAP3 [PMID 17474147]; ASAP2 [PMID 17474147]; GAB2 [PMID 12464621]; DUSP15 [PMID 17474147]; DLGAP1 [PMID 17474147]; EFS [PMID 17474147]; SNX17 [PMID 17474147]
Interacts with: KIFAP3 (IP) [PMID 16713569]; CELSR2 [PMID 17474147]; DLGAP2 [PMID 17474147]; ERBB3 [PMID 16273093]; CHUK (Y2H) [PMID 12707358, 17145710]; GRB2 (IP) [PMID 16713569]; HNF4A (IP) [PMID 16713569]; CD59 (IP) [PMID 16189514]; PRICKLE3 [PMID 17474147]; EFNB1 (IP) [PMID 16189514]; HRAS [PMID 12695509]; PDIA2 [PMID 17474147]; HOXC8 [PMID 17474147]; SHC1 (IP) [PMID 7516469, 16189514]; FANCA [PMID 17474147]; CBL (IP) [PMID 16713569, 17141222]; ACAP1 [PMID 17474147]; NXPH3 [PMID 17474147]; RPL13 [PMID 17474147]; NKX2-1 [PMID 17474147]; MEPE [PMID 17474147]; ANXA2 (IP) [PMID 16189514]; PDGFRB (IP) [PMID 16189514]; HNRNPK (IP) [PMID 7592945, 16713569]; DAB2 (IP) [PMID 16713569]
Interacts with: ADRB2 (IP) [PMID 17170700]; TULP4 [PMID 17474147]; AFDN [PMID 17491594]; PTPN1 [PMID 9600099]; PAX7 [PMID 17474147]; ARHGAP1 (IP) [PMID 16189514]; FYN (IP) [PMID 16966330]; FOXO1 [PMID 10973497]; ACTN1 (Y2H) [PMID 16291744, 17145710]; MPZL1 (IP) [PMID 16189514]; LCT [PMID 17053785]; EVL (IP) [PMID 16189514]; RAF1 (IP) [PMID 16189514]; FCGR2C [PMID 17474147]; RTN4 [PMID 17474147]; SP1 [PMID 17474147]; PTK2 (IP) [PMID 16291744, 16713569]; SPRR2A (IP) [PMID 18155796]; HSP90AA1 (IP) [PMID 16189514]; SRC [PMID 17170700]; SRC [PMID 17170700]; STAT5A (IP) [PMID 16189514]; STAT1 (IP) [PMID 10358079, 16189514]; STAT3 (IP) [PMID 9582023, 16713569]; BMX (IP) [PMID 16189514]
Interacts with: DTNA (IP) [PMID 16713569]; SYK (IP) [PMID 16189514]; ACTB [PMID 19903481]; APOL5 [PMID 17474147]; MED28 (Y2H) [PMID 17145710]; PAX3 [PMID 17474147]; AXL (IP) [PMID 16189514]; IKBKB (Y2H) [PMID 12707358, 17145710]; DDR2 [PMID 11884411]; SH3BP1 (IP) [PMID 16189514]; EPB41L3 [PMID 17474147]; FCGR2B [PMID 17474147]; POLD1 [PMID 17474147]; ARNT [PMID 12024042]; TLR3 [PMID 16858407]; PLCG1 (IP) [PMID 16713569, 18594017]; GNS [PMID 17474147]; TRIP6 (IP) [PMID 16713569]; TRAF6 (IP) [PMID 16189514]; SELENON [PMID 17474147]; NFKBIA [PMID 9792645]; F2RL2 [PMID 17474147]; CREBBP (IP) [PMID 16713569]; DNM1 [PMID 15834155]; ISG20L2 [PMID 17474147]
Interacts with: RASA1 (IP) [PMID 16713569]; SOS2 [PMID 17474147]; CDCP1 (IP) [PMID 15851033]; GRK2 (IP) [PMID 16189514]; RET (IP) [PMID 16189514]; DOCK1 [PMID 17474147]; SNX3 [PMID 17474147]; KHDRBS1 (IP) [PMID 7516469, 16713569]; GFAP (IP) [PMID 16189514]